Reaction: GDP-4-dehydro-alpha-D-rhamnose [side 1] = GDP-4-dehydro-alpha-D-rhamnose [side 2]
Mass and charge balanced. Transport between compartments.
Compounds:
- GDP-4-dehydro-alpha-D-rhamnose (MNXM1104155; chebi:57964), C16H21N5O15P2, charge -2, SMILES C[C@H]1O[C@H](OP(=O)([O-])OP(=O)([O-])OC[C@H]2O[C@@H](N3C=NC4=C3N=C(N)NC4=O)[C@H](O)[C@@H]2O)[C@@H](O)[C@@H](O)C1=O

The same reaction in each source database:
- ModelSEED: GDP-4-dehydro-D-rhamnose [outside] = GDP-4-dehydro-D-rhamnose [inside]
- ModelSEED: GDP-4-dehydro-D-rhamnose [inside] = GDP-4-dehydro-D-rhamnose [outside]

Names: TRANS-RXNBWI-115630.ce.maizeexp.GDP-4-DEHYDRO-6-DEOXY-D-MANNOSE_GDP-4-DEHYDRO-6-DEOXY-D-MANNOSE; TR_met837_c_p; TRANS-RXNBWI-115630.cg.maizeexp.GDP-4-DEHYDRO-6-DEOXY-D-MANNOSE_GDP-4-DEHYDRO-6-DEOXY-D-MANNOSE

Source identifiers: ModelSEED rxn29903, ModelSEED rxn32085, ModelSEED rxn38775
MetaNetX MNXR179084
